2-ethoxyethanol
Mus musculus, Comparative Toxicogenomics Database, MeSH C021296

Interactions in context:
- ALDH2 protein promotes the reaction 2-ethoxyethanol (PMID 17878629)
